A KEGG ortholog group

Reactions catalysed:
  (4S)-4-Hydroxy-5-phosphooxypentane-2,3-dione <=> 3-Hydroxy-5-phosphooxypentane-2,4-dione (R10939)

Pathways:
  Quorum sensing (map02024)

Functional classification:
  Enzymes > 5. Isomerases > 5.3  Intramolecular oxidoreductases > 5.3.1  Interconverting aldoses and ketoses, and related compounds > 5.3.1.32  (4S)-4-hydroxy-5-phosphooxypentane-2,3-dione isomerase

Name of this ortholog: (4S)-4-hydroxy-5-phosphonooxypentane-2,3-dione isomerase
KEGG ortholog K11530
Symbol: lsrG
EC: 5.3.1.32

Genes in model organisms:
  Escherichia coli K-12 MG1655: lsrG
  Pseudomonas aeruginosa PAO1: PA0709

Cross-references:
  COG: COG1359

References:
  Xavier KB et al. Phosphorylation and processing of the quorum-sensing molecule autoinducer-2 in enteric bacteria. ACS Chem Biol 2:128-36 (2007) doi:10.1021/cb600444h
